MNXR198270: D-arabinitol:NAD 4-oxidoreductase

Reaction: D-arabinitol + NAD(+) = NADH + alpha-D-xylulofuranose + H(+)
Mass and charge balanced.
Compounds:
- D-arabinitol (MNXM1018; chebi:18333), C5H12O5, charge 0, SMILES OC[C@@H](O)C(O)[C@H](O)CO
- NAD(+) (MNXM8; chebi:57540), C21H26N7O14P2, charge -1, SMILES NC(=O)C1=CC=C[N+]([C@@H]2O[C@H](COP(=O)([O-])OP(=O)([O-])OC[C@H]3O[C@@H](N4C=NC5=C4N=CN=C5N)[C@H](O)[C@@H]3O)[C@@H](O)[C@H]2O)=C1
- NADH (MNXM10; chebi:57945), C21H27N7O14P2, charge -2, SMILES NC(=O)C1=CN([C@@H]2O[C@H](COP(=O)([O-])OP(=O)([O-])OC[C@H]3O[C@@H](N4C=NC5=C4N=CN=C5N)[C@H](O)[C@@H]3O)[C@@H](O)[C@H]2O)C=CC1
- alpha-D-xylulofuranose (MNXM1371293; chebi:188998), C5H10O5, charge 0, SMILES OC[C@]1(O)OC[C@@H](O)[C@@H]1O
- H(+) (MNXM1; mnx:PROTON), H, charge 1, SMILES [H+]
EC numbers: 1.1.1.11 (D-arabinitol 4-dehydrogenase)

The same reaction in each source database:
- KEGG R05604 (D-arabinitol:NAD 4-oxidoreductase): D-Arabitol + NAD+ <=> D-Xylulose + NADH + H+
- ModelSEED rxn03883 (D-arabinitol:NAD 4-oxidoreductase; D-arabinitol 4-dehydrogenase; D-arabinitol:NAD+ 4-oxidoreductase; D-arabitol dehydrogenase; R05604; arabitol dehydrogenase): NAD + D-Lyxitol = NADH + H+ + D-Lyxulose
